A compound

Properties:
  Formula: C11H12N2O6
  Exact mass: 268.0695
  Mol weight: 268.22

Classification:
  Phytochemical compounds > Amino acid related compounds > Betalains > Betaxanthins

This compound is Portulacaxanthin III.
KEGG compound C08566

Cross-references:
  CAS: 135545-99-2
  PubChem: 10759
  KNApSAcK: C00001605
  NIKKAJI: J410.418H
